MNXR150058: beta-ketoacyl-[acyl-carrier-protein] synthase II

Reaction: CO2 + 3-Oxostearoyl-[acp] + Acyl-carrier protein = palmitoyl-[acyl-carrier protein] + carboxyacetyl-[acyl-carrier protein]
Not balanced or not checked.
Compounds:
- CO2 (MNXM13; chebi:16526), CO2, charge 0, SMILES O=C=O
- 3-Oxostearoyl-[acp] (MNXM725968; chebi:80386), C18H33O2S*, charge 0, SMILES [*]SC(=O)CC(=O)CCCCCCCCCCCCCCC
- Acyl-carrier protein (MNXM740694; keggC:C00229), H4S*, charge 0, SMILES [H]S[*]([H])([H])[H]
- palmitoyl-[acyl-carrier protein] (MNXM728536; chebi:5697), C16H31OS*, charge 0, SMILES [*]SC(=O)CCCCCCCCCCCCCCC
- carboxyacetyl-[acyl-carrier protein] (MNXM731937; chebi:17330), C3H3O3S*, charge 0, SMILES [*]SC(=O)CC(=O)O
EC numbers: 2.3.1.-; 2.3.1.179 (beta-ketoacyl-[acyl-carrier-protein] synthase II); 2.3.1.199 (very-long-chain 3-oxoacyl-CoA synthase); 2.3.1.41 (beta-ketoacyl-[acyl-carrier-protein] synthase I)

The same reaction in each source database:
- KEGG R07762: Hexadecanoyl-[acp] + Malonyl-[acyl-carrier protein] <=> 3-Oxostearoyl-[acp] + Acyl-carrier protein + CO2
